Ortholog: NADH-quinone oxidoreductase subunit B/C/D
KEGG ortholog K13380
Symbol: nuoBCD
EC: 7.1.1.2

## Reactions catalysed
  Ubiquinone + NADH + H+ + 4 H+ <=> Ubiquinol + NAD+ + 4 H+ (R11945)

## Pathways
  Oxidative phosphorylation (map00190)
  Metabolic pathways (map01100)

## Modules
  NADH:quinone oxidoreductase, prokaryotes (M00144)

## Functional classification
  Enzymes > 7. Translocases > 7.1  Catalysing the translocation of protons > 7.1.1  Linked to oxidoreductase reactions > 7.1.1.2  NADH:ubiquinone reductase (H+-translocating)

## Cross-references
  COG: COG0377 COG0649 COG0852
  GO: 0008137
  TC: 3.D.1
